Centriolar subdistal appendage
Homo sapiens, CORUM

Functions: smoothened signaling pathway; cilium assembly
Cell line: hTERT-RPE1 cells
Purification: mass spectrometry studies of complexes; fluorescence microscopy
Reference: PMID 27818179

Subunits (7):
- CEP128 (centrosomal protein 128): Centrosomal protein of 128 kDa
- ODF2 (outer dense fiber of sperm tails 2): Outer dense fiber protein 2
- NIN (ninein): Ninein
- KIF2A (kinesin family member 2A): Kinesin-like protein KIF2A
- DCTN1 (dynactin subunit 1): Dynactin subunit 1
- CNTRL (centriolin): Centriolin
- CEP170 (centrosomal protein 170): Centrosomal protein of 170 kDa
